MNXR96389: C161 transport into the mitochondria

Reaction: (2E)-hexadecenoylcarnitine (MNXM9167) [side 1] = (2E)-hexadecenoylcarnitine (MNXM9167) [side 2]
Mass and charge balanced. Transport between compartments.
Compounds:
- (2E)-hexadecenoylcarnitine (MNXM9167; chebi:86031), C23H43NO4, charge 0, SMILES CCCCCCCCCCCCC/C=C/C(=O)OC(CC(=O)[O-])C[N+](C)(C)C

The same reaction in each source database:
- BiGG C161CRN2t (C161 transport into the mitochondria): Trans-Hexadec-2-enoyl carnitine [mitochondrion] = Trans-Hexadec-2-enoyl carnitine [cytosol]
- BiGG EX_hdd2crn_e (Exchange of Trans-Hexadec-2-Enoyl Carnitine): Trans-Hexadec-2-enoyl carnitine [model boundary] = Trans-Hexadec-2-enoyl carnitine [extracellular]
- BiGG HDD2CRNte (Passive Diffusion into Extracellular Space): Trans-Hexadec-2-enoyl carnitine [extracellular] = Trans-Hexadec-2-enoyl carnitine [cytosol]
- VMH C161CRN2t: trans-Hexadec-2-enoyl carnitine [cytosol] => trans-Hexadec-2-enoyl carnitine [mitochondrion]
- VMH HDD2CRNte: trans-Hexadec-2-enoyl carnitine [cytosol] => trans-Hexadec-2-enoyl carnitine [extracellular]
